Caption: Aberrations in the MAPK (RAS-RAF-ERK) signaling pathway leading to chemoresistance. BRAFV600E is inhibited by BRAFi, causing inactivation of the MAPK pathway. Amplification or alternative splicing of BRAFV600E (BRAFmut) reactivates MAPK pathway in BRAFi-resistant tumors. In addition, the MAPK pathway can be reactivated by mutations affecting NF1, NRAS or MEK proteins in BRAFi-resistant tumors.
Paper: Carotenoids from Marine Microalgae as Antimelanoma Agents. Christiane Adrielly Alves Ferraz, et al. Mar Drugs. 2022 Oct;20(10):618. PMC9604797, F7
Pathway figure: Carotenoids from Marine Microalgae as Antimelanoma Agents
